Integrating immunotherapy and targeted therapy in cancer treatment: mechanistic insights and clinical implications
Integrating immunotherapy and targeted therapy in cancer treatment: mechanistic insights and clinical implications. Johann S. Bergholz, et al. Clin Cancer Res. ;26(21):5557-5566. PMC7641965, F3

Tumor-intrinsic molecular mechanisms of immune suppression driven by specific oncogenic events. Selected examples are depicted based on mechanistic studies on animal models. Of note, co-occurring oncogenic events affect immune suppressive mechanisms, thus increasing immune heterogeneity between cancer cases. Additional mechanisms linked to each example have also been described but could not be included in this diagram due to space constraints. A, MYC has been shown to promote T-cell and natural killer (NK) cell exclusion, and infiltration of tumor-associated macrophages (TAMs), while also directly inhibiting T-cells and phagocytic macrophages via upregulation of PD-L1 and CD47. B, Mutant KRas has been shown to promote recruitment of myeloid-derived suppressor cells (MDSCs) to the TME through upregulation of CXCL3. C, Mutant EGFR has been shown to up-regulate PD-L1 in tumor cells and to induce recruitment of TAMs and MDSCs. D, Loss of PTEN is associated with increased production of immune suppressive cytokines, which promote the establishment of an immune suppressive tumor microenvironment (TME) and inhibit T-cell infiltration. E, β-Catenin has been shown to inhibit secretion of CCL4 by tumor cells, hence preventing activation of CD103+ dendritic cells (DCs) and subsequent cytotoxic T lymphocyte (CTL) activation. F, Loss of LKB1 down-regulates the STING pathway in tumor cells, thereby preventing release of type I IFNs in response to cytoplasmic double-stranded DNA (dsDNA), which would otherwise stimulate immune response. G, STAT3 signaling in tumor cells induces upregulation of multiple cytokines that contribute to the establishment of an immune suppressive TME by stimulating suppressive immune cells and inhibiting effector cells. H, Dysregulated NOTCH promotes an immune suppressive TME via multiple anti-inflammatory cytokines. I, FAK has been shown to stimulate regulatory T-cells (TRegs) by upregulating numerous cytokines.

Text mining of the figure suggests these Homo sapiens genes: TAM, MYC, CD47, PTEN, STAT3, TRA, CXCL3, KRAS, CCL4, CTNNB1, CXCR2, EGFR, CCL5, CCL7, CCL1, CXCL10
